# accessory colonization factor AcfC
KEGG ortholog K10938
Symbol: acfC

## Pathways
Biofilm formation - Vibrio cholerae (map05111)

## Cross-references
COG: COG4588
